# Neocarlinoside
KEGG compound C10109

[Properties]
- Formula: C26H28O15
- Exact mass: 580.1428
- Mol weight: 580.49

[Classification]
- Lipids > PK  Polyketides > PK12 Flavonoids > PK1211 Flavones and Flavonols
- Phytochemical compounds > Flavonoids > Flavonoids > Flavones
- Glycosides > C-glycosides

[Cross-references]
- CAS: 83151-89-7
- PubChem: 12295
- LIPIDMAPS: LMPK12110490
- KNApSAcK: C00006188
- NIKKAJI: J2.391.079I
